SynGO synapse annotation of Adam10
Organism: Mus musculus
Type: Gene Ontology causal activity model
Rationale: Figure 4: "Role of ADAM10 synaptic localization on AMPA receptor composition" Figure 5: "Role of ADAM10 synaptic localization on AMPA receptor activity" Figure 6: "Inhibition of ADAM10 activity by TIMP-1 decreases ADAM10-mediated N-cadherin processing and induces a modification of AMPA receptors at synapses." Figure 8: "In vivo effect of ADAM10 synaptic activity on AMPA receptor composition and currents" 8/11/2017 Pim - Recap: ADAM10 cleaves N-cadherin (a homophilic interactin pre and postsynaptic adhesion molecule). Mislocalization of ADAM10 with a TAT-fused competing peptide or inhibition of ADAM10 activity with TIMP-1 results in spine morphology changes and different synaptic transmission (AMPAR composition, AMPA activity) in vitro and in vivo. I think that the role of N-cadherin in this story is illustrated in a correlational rather than a experimental fashion. No effect on cell adhesion is shown.. Experimental description: Rat hippocampal cultures were used for the in vitro experiments. Literal: Hippocampal neuronal primary cultures were prepared from embryonic day 18-19 rat hippocampi as described previously (Piccoli et al., 2007). Literal: Animal treatment. Two-week-old mice (Charles River) received a single intraperitoneal injection of either TAT-Pro (3 nmol/g) or TAT-Ala peptide (3 nmol/g) diluted in sterile saline solution (Marcello et al., 2007).
Gene products: Adam10

Annotated activities:
1. activity of Adam10 [cell-based assay, confocal microscopy, patch-clamp recording, pharmacological assay: PMID 21123580]
   part of: regulation of neurotransmitter receptor localization to postsynaptic specialization membrane (occurs in glutamatergic synapse (part of hippocampal formation)) [PMID 21123580]